2-amino-4-methylsulfonyl butane thiol
Rattus norvegicus, Comparative Toxicogenomics Database, MeSH C472311

Effects on cell and tissue processes:
- 2-amino-4-methylsulfonyl butane thiol affects the reaction [AGTR2 protein affects renal sodium excretion], in Urine (PMID 19996063)
